Relations of Homo sapiens NFKBID in Comparative Toxicogenomics Database, through Pathway Commons
Pathway Commons computed the links between genes from records about chemicals. Many just mean that two genes share a chemical or a treatment in the cited papers.

NFKBID is affected by 2-palmitoylglycerol [PMID 37199045]; CGP 52608 [PMID 28238834]; Licochalcone B [PMID 33647349]; N(alpha)-methyl-L-tryptophan [PMID 31054353]; Zinc deficiency [PMID 18593933]; acrylamide [PMID 32763439]; aflatoxin B1 [PMID 30157460]; all-trans-retinoic acid [PMID 33167477]; amosite asbestos [PMID 29626692]; aristolochic acid A [PMID 33212167]; arsenite(3-) [PMID 22959463]; benzo[a]pyrene [PMID 22316170, 27901495]; casticin [PMID 27862857]; crocidolite asbestos [PMID 29626692]; cyclosporin A [PMID 27989131]; dieldrin [PMID 31068361]; gold molecular entity [PMID 34973136]; nickel atom [PMID 23195993, 25583101]; ozone [PMID 35430440]; paracetamol [PMID 26690555]; silicon dioxide [PMID 23806026, 25895662, 34973136]; sunitinib [PMID 31533062]; titanium dioxide [PMID 34973136].
NFKBID is in a complex with RORA.